Automatic matches of the figure's words to Homo sapiens gene names (unchecked): SIGMAR1, CAV1, ORAI1, STIM1
Automatic matches of the figure's words to Mus musculus gene names (unchecked): Sigmar1, Cav1, Orai1, Mp, Stim1

Caption: Potential scenarios of SK3-Orai1 interplay. The direct interaction and tight co-regulation between SK3 and Orai1 and potentially STIM1 (right panel). The indirect interaction between SK3- and Orai1-mediated through probable modulators such as SPCA2, SigmaR1, Caveolin-1, TRP family or members of cAMP-PKA pathway (left panel) in addition to the possible role of STIM1.
Paper: Molecular Choreography and Structure of Ca2+ Release-Activated Ca2+ (CRAC) and KCa2+ Channels and Their Relevance in Disease with Special Focus on Cancer. Adéla Tiffner, et al. Membranes (Basel). 2020 Dec;10(12):425. PMC7765462, F10
Pathway figure: Scenarios of SK3-Orai1 interplay
